# The Heteromeric Odorant Receptor Channel (HORC) Family (TC 1.A.69)

Transporter Classification Database family. Class 1: Channels/Pores; subclass 1.A: α-Type Channels. 54 transport systems.

1.A.69.1.1  Heteromeric odorant receptor, OR (Sato et al., 2008). OR22a senses fruit-derived esters. These olfactory receptors may have 3-d structures resembling animal rhodopsins, human citronellic terpenoid receptors, OR1A1 and OA1A2 and the mouse eugenol receptor, OR-EG (Ramdya and Benton, 2010). Molecular modelling of oligomeric states of DmOR83b has been reported (Harini and Sowdhamini, 2012). Recombinant receptor together with the co-receptor, Orco, has been overproduced, purified and reconstituted in a lipid bilayer (Carraher et al. 2013). Orco (Or83b) forms a dimer that is fully functional for Ca2+ transport, is regulated by calmodulin and interacts normally with Or22a. The native Orco is therefore probably a dimer (Mukunda et al. 2014). Fertility decline in female mosquitoes is regulated by the orco olfactory co-receptor (David et al. 2023).
  Example: Heterometic odorant receptor (OR) of Drosophila melanogaster: OR83b (Q9VNB5) OR46a (P81919) OR43b (P81918) OR22a (P81909) OR22b (P81910) [Insects]
  Substrates: calcium(2+), inorganic cation
  Proteins: Or22a (P81909) - Odorant receptor 22a - Drosophila melanogaster (Fruit fly) - 6 TMS - Cell membrane / Multi-pass membrane protein; Or22b (P81910) - Odorant receptor 22b - Drosophila melanogaster (Fruit fly) - 6 TMS - Cell membrane / Multi-pass membrane protein; Or43b (P81918) - Odorant receptor 43b - Drosophila melanogaster (Fruit fly) - 7 TMS - Cell membrane / Multi-pass membrane protein; Or46a (P81919) - Odorant receptor 46a, isoform A - Drosophila melanogaster (Fruit fly) - 7 TMS - Cell membrane / Multi-pass membrane protein; Orco (Q9VNB5) - Odorant receptor coreceptor - Drosophila melanogaster (Fruit fly) - 7 TMS - Cell membrane / Multi-pass membrane protein
  PMIDs: 15339651, 10731132, 12537572, 10089887, 16402857, 18005664, 18408712, 18408711, 10458908, 10069338, 14608037, 18922763
  Pfam: PF02949

1.A.69.1.2  Odorant receptor, OR2 (Carraher et al., 2012) of 378 aas and 7 TMSs.
  Example: OR2 of Anopheles gambiae (Q8WTE6) [Insects]
  Substrates: calcium(2+), inorganic cation
  Protein: OR2 (Q8WTE6) - Odorant receptor Or2 - Anopheles gambiae (African malaria mosquito) - 7 TMS - Cell membrane / Multi-pass membrane protein
  PMIDs: 11724964, 12364791, 12364795, 14724626
  Pfam: PF02949

1.A.69.1.3  Odorant receptor 56a of419 aas and 7 TMSs. Mediates aversive responses to harmful microbial (bacterial and fungal) products such as geosmin (trans-1,10-dimetnyl-trans-9-decalol). (Stensmyr et al. 2012).
  Example: OR56a of Drosophila melanogaster [Animals]
  Substrates: calcium(2+), inorganic cation
  Protein: Or56a (Q9V8Y7) - Odorant receptor 56a - Drosophila melanogaster (Fruit fly) - 7 TMS - Cell membrane / Multi-pass membrane protein

1.A.69.1.4  Ordorant receptor 67b of 421 aas and 8 TMSs (Identical to Or67b of D. melanogaster)
  Example: Or67b of Drosophila simulans [Animals (Insects)]
  Substrates: cation
  Protein: B4QN97 - GD12906 - Drosophila simulans (Fruit fly) - 8 TMS - Cell membrane / Multi-pass membrane protein

1.A.69.1.5  Odorant receptor 10b of 406 aas and 7 TMSs
  Example: Or10b of Drosophila melanogaster [Insects]
  Substrates: cation
  Protein: E2E5H6 - Odorant receptor 10a - Drosophila melanogaster (Fruit fly) - 6 TMS - Cell membrane / Multi-pass membrane protein

1.A.69.1.6  Odorant receptor co-receptor, Orco of 478 aas and 7 TMSs in a 4 + 3 TMS arrangement. Also called AgDr7, GPR-7, ORF_ANOGA. It has been used to develop a Pichia biosensor for high-throughput analyses of compounds that influence mosquito behavior (Varela and Yadav 2021).
  Substrates: calcium(2+), inorganic ion
  Protein: EAA08038.3 - AGAP002560-PA - Anopheles gambiae str. PEST - 7 TMS

1.A.69.2.1  The insect heteromeric CO2 receptor: GR21a (Olfactory receptor 21a; 454 aas with 7 or 8 TMSs) GR63a (Olfactory receptor 63a; 512 aas) are coexpressed in antennal neurons of insects and together comprise the peripheral sensory receptor for CO2 (Ramdya and Benton, 2010). These proteins are members of the 7Tm-7 superfamily of putative 7TMS proteins.
  Example: The gustatory receptor for CO2, GR21a/GRG3a of Drosophila melanogaster GR21a (Q9VPT1) GR63a (Q9VZL7) [Invertebrate Animals]
  Substrates: cation
  Proteins: Gr21a (Q9VPT1) - Gustatory and odorant receptor 21a - Drosophila melanogaster (Fruit fly) - 7 TMS - Cell membrane / Multi-pass membrane protein; Gr63a (Q9VZL7) - Gustatory and odorant receptor 63a - Drosophila melanogaster (Fruit fly) - 9 TMS - Cell membrane / Multi-pass membrane protein
  PMIDs: 17167414, 10731132, 12537572, 10710312, 11516643, 11257221
  Pfam: PF08395

1.A.69.2.2  Uncharacterized protein of 382 aas and 9 TMSs.
  Example: UP of Frankliniella occidentalis (western flower thrips)
  Protein: XP_026285898.1 - uncharacterized protein LOC113211663 - Frankliniella occidentalis - 9 TMS

1.A.69.2.3  Gustatory receptor for sugar taste 64e-like protein, GR64e, of 486 aas and 8 TMSs.
  Example: GR64e protein of Atta cephalotes (Leafcutter ant)
  Protein: XP_012055154.1 - PREDICTED: gustatory receptor for sugar taste 64e-like - Atta cephalotes - 8 TMS

1.A.69.2.4  Uncharacterized protein of 416 aas and 7 TMSs.
  Example: UP of Aphis gossypii (cotton aphid)
  Protein: XP_027842582.1 - uncharacterized protein LOC114123716 - Aphis gossypii - 6 TMS

1.A.69.2.5  Uncharacterized protein of 425 aas and 7 TMSs.
  Example: UP of Amphibalanus amphitrite
  Protein: KAF0296437.1 - hypothetical protein FJT64_006128 - Amphibalanus amphitrite - 7 TMS

1.A.69.2.6  Gustatory receptor-like (Grl or Gr5a) protein of 444 aas and 8 TMSs. Insect odorant receptors and gustatory receptors define a superfamily of seven- or 8-TMS ligand-gated ion channels (referred to here as 7TMICs), with homologs identified across Animalia, except Chordata, as well as in plants and uncellular eukaryotes (DUF3537 proteins). Several Drosophila melanogaster Grls display selective expression in subsets of taste neurons, suggesting that they are previously- unrecognized insect chemoreceptors. Their origin may be in a eukaryotic common ancestor (Benton and Himmel 2023). It is required for a response to the sugar trehalose in taste neurons (Ueno et al. 2001). Gr5a neurons selectively respond to sugars, in contrast to Gr66a cells which respond to bitter compounds. Flies are attracted to sugars and avoid bitter substances, suggesting that Gr5a neuron activity is sufficient to mediate acceptance behavior. Sugar signal transduction occurs through coupling with G-proteins such as Galpha49B and G-salpha60A.
  Example: Grl of Drosophila melanogaster
  Substrates: ion
  Protein: Gr5a (Q9W497) - Gustatory receptor 5a for trehalose - Drosophila melanogaster (Fruit fly) - 8 TMS - Cell membrane / Multi-pass membrane protein

1.A.69.2.7  Gustatory receptor GR64a specific for sugars (sucrose, maltose and glucose). The structures of two sugar GRs have been determined (Ma et al. 2024), the Drosophila sweet taste receptors GR43a and GR64a in the apo and sugar-bound states. Both GRs form tetrameric sugar-gated cation channels composed of one central pore domain (PD) and four peripheral ligand-binding domains (LBDs). Whereas GR43a is specifically activated by the monosaccharide fructose that binds to a narrow pocket in LBDs, disaccharides sucrose and maltose selectively activate GR64a by binding to a larger and flatter pocket in LBDs. Sugar binding to LBDs induces local conformational changes, which are subsequently transferred to the PD to cause channel opening (Ma et al. 2024).
  Example: GR64a of
  Substrates: maltose, disaccharide, sucrose, glucose
  Protein: Gr64a (P83293) - Gustatory receptor for sugar taste 64a - Drosophila melanogaster (Fruit fly) - 8 TMS - Cell membrane / Multi-pass membrane protein

1.A.69.2.8  Uncharacterized protein of 442 aas and 7 TMSs in a 2 + 2 + 2 + 1 TMS arrangement.
  Protein: ELU13825.1 - hypothetical protein CAPTEDRAFT_222108 - Capitella teleta - 7 TMS

1.A.69.3.1  Fructose-regulated Ca2+/cation channel, Gustatory (fructose) receptor-9, Gr9 (Sato et al., 2011),which has 8 TMSs in a 5 + 2 + 1 TMS arrangement. Gr9 is widely expressed in the central nervous system (CNS), as well as oral sensory organs and is involved in the promotion of feeding behaviors (Mang et al. 2016). GRs play roles in sensing tastants, such as sugars and bitter substances. The BmGr9 silkworm GR is a d-fructose-gated ion channel receptor. Morinaga et al. 2022 presented a structural model for a channel pore and a D-fructose binding site in BmGr9. Since the membrane topology and oligomeric state of BmGr9 appears similar to those of an insect odorant receptor co-receptor, Orco, they constructed a structural model of BmGr9 based on the cryo-EM Orco structure. Their site-directed mutagenesis data suggested that transmembrane region 7 forms channel pore and controls channel gating. This model also suggested that a pocket formed by transmembrane helices 2-4 and 6 binds D-fructose. They determined the potent binding mode of D-fructose. They proposed a conformational change that leads to channel opening upon D-fructose binding (Morinaga et al. 2022). Structures of BmGr9, a fructose-gated cation channel, in agonist-free and fructose-bound states have been determined (Frank et al. 2023). BmGr9 forms a tetramer similar to distantly related insect Olfactory Receptors (ORs). Upon fructose binding, BmGr9's ion channel gate opens through helix S7b movements. In contrast to ORs, BmGR9's ligand-binding pocket, shaped by a kinked helix S4 and a shorter extracellular S3-S4 loop, is larger and solvent accessible in both agonist-free and fructose-bound states. Also unlike ORs, fructose binding by BmGr9 involves helix S5 and a binding pocket lined with aromatic and polar residues. Structure-based sequence alignments revealed distinct patterns of ligand-binding pocket residue conservation in GR subfamilies associated with distinct ligand classes (Frank et al. 2023).
  Example: GR-9 of Bombyx mori (B3GTD7) [Animals]
  Substrates: calcium(2+), inorganic cation
  Protein: Gr9 (B3GTD7) - Gustatory receptor 9 - Bombyx mori (Silk moth) - 7 TMS - Cell membrane / Multi-pass membrane protein
  Pfam: PF08395

1.A.69.3.2  Gustatory receptor 43a isoform A. Functions as a narrowly tuned fructose receptor in taste neurons (Miyamoto et al. 2012), being both necessary and sufficient to sense hemolymph fructose. The structures of two sugar GRs have been determined (Ma et al. 2024), the Drosophila sweet taste receptors GR43a and GR64a in the apo and sugar-bound states. Both GRs form tetrameric sugar-gated cation channels composed of one central pore domain (PD) and four peripheral ligand-binding domains (LBDs). Whereas GR43a is specifically activated by the monosaccharide fructose that binds to a narrow pocket in LBDs, disaccharides sucrose and maltose selectively activate GR64a by binding to a larger and flatter pocket in LBDs. Sugar binding to LBDs induces local conformational changes, which are subsequently transferred to the PD to cause channel opening (Ma et al. 2024).
  Example: GR43a of Drosophila melanogaster (Q9V4K2) [Invertebrates]
  Substrates: cation, inorganic cation
  Protein: Gr43a (Q9V4K2) - Gustatory receptor for sugar taste 43a - Drosophila melanogaster (Fruit fly) - 8 TMS - Cell membrane / Multi-pass membrane protein
  PMIDs: 10731132, 12537572, 10710312, 11516643
  Pfam: PF08395

1.A.69.3.3  Gustatory receptor 28b isoform D of 470 aas and 8 TMSs. It mediates acceptance or avoidance behavior, depending on its substrates. Its atypical expression suggests additional nongustatory roles in the nervous system and tissues involved in proprioception (warmth receptor), hygroreception, and other sensory modalities. It is also possible that it has chemosensory roles in the detection of internal ligands (Thorne and Amrein 2008). Saponins function in natural self-defense for plants to deter various insects due to their unpleasant taste and toxicity. Sang et al. 2019 provided evidence that saponin from Quillaja saponaria functions as an antifeedant as well as an insecticide to ward off insects in both the larval and the adult stages.
  Example: GR28b of Drosophila melanogaster (Q9VM08) [Invertebrates]
  Substrates: cation
  Protein: Gr28b (Q9VM08) - Putative gustatory receptor 28b - Drosophila melanogaster (Fruit fly) - 8 TMS - Cell membrane / Multi-pass membrane protein
  PMIDs: 10731132, 12537572, 11516643
  Pfam: PF08395

1.A.69.3.4  Gustatory receptor 2a isoform B
  Example: GR2a of Drosophila melanogaster (Q9W594) [Invertebrates]
  Substrates: cation
  Protein: Gr2a (Q9W594) - Putative gustatory receptor 2a - Drosophila melanogaster (Fruit fly) - 8 TMS - Cell membrane / Multi-pass membrane protein
  PMIDs: 10731132, 12537572, 10731137, 11516643
  Pfam: PF08395

1.A.69.3.5  High energy light unresponsive protein 1, Lite1; chemoreceptor GUR-2 of 439 aas and 8 TMSs. It is a photoreceptor for short wavelength (UV) light that mediates UV-light-induced avoidance behavior (Edwards et al. 2008, Liu et al. 2010, Gong et al. 2016). It directly senses and absorbs both UV-A and UV-B light with very high efficiency (Gong et al. 2016). Absorption of UV-B but not UV-A light shows resistance to photobleaching. In contrast to other photoreceptors, it does not use a prosthetic chromophore to capture photons and only depends on its protein conformation. It may play a role in response to white light exposure (De Magalhaes Filho et al. 2018) as well as color detection (Ghosh et al. 2021).
  Example: GUR-2 of Caenorhabditis elegans [Animals (worm)]
  Substrates: cation
  Protein: lite-1 (Q17990) - High-energy light unresponsive protein 1 - Caenorhabditis elegans - 8 TMS - Cell membrane / Multi-pass membrane protein

1.A.69.3.6  Gustatory receptor, GPRGR53, of 430 aas and 7 TMSs. It mediates acceptance or avoidance behavior, depending on its substrates.
  Example: GPRGR53 of Anopheles gambiae (African malaria mosquito)
  Protein: A7UST9 - Gustatory receptor - Anopheles gambiae (African malaria mosquito) - 7 TMS - Cell membrane / Multi-pass membrane protein

1.A.69.3.7  Putative gustatory receptor 98b of 402 aas and 7 TMSs.
  Example: GR98b of Bactrocera latifrons
  Protein: XP_018799113.1 - PREDICTED: putative gustatory receptor 98b - Bactrocera latifrons - 7 TMS

1.A.69.3.8  Gustatory receptor family protein 3, Gur-3, of 447 aas and 8 - 9 TMSs. It is a chemoreceptor involved in light-induced avoidance behavior (Bhatla and Horvitz 2015) and probably acts as a molecular sensor in I2 pharyngeal neurons, required for the inhibition of feeding in response to light and hydrogen peroxide. It may be involved in circadian rhythms, probably by acting as a light sensor (Goya et al. 2016). Although it acts with Lite-1 in color detection, it does not act as a photoreceptor (Ghosh et al. 2021).
  Example: Gur-3 of Caenorhabditis elegans
  Protein: gur-3 (O18280) - Gustatory receptor family protein 3 - Caenorhabditis elegans - 7 TMS - Membrane / Multi-pass membrane protein

1.A.69.3.9  Gustatory receptor Gr66a of 527 aas and 8 TMSs, specific for bitter compounds (Thorne et al. 2004). Gr66a cells respond to bitter compounds such as caffeine, theophylline, threonine or valine. Flies avoid bitter substances, suggesting that Gr66a neuron activity is sufficient to mediate avoidance behavior. This receptor is required for sensing and avoiding N,N-Diethyl-meta-toluamide (DEET), the most widely used insect repellent worldwide, as well as L-canavanine, a plant-derived insecticide. Gr66a neurons are also involved in the sex-specific perception of molecules inducing male avoidance behavior, probably through sensing 7-tricosene (7-T), a male cuticular pheromone and leading to inhibition of male-male courtship.
  Example: Gr66a of Drosophila melanogaster (fruit fly)
  Substrates: ion
  Protein: Gr66a (Q9VSH2) - Gustatory receptor for bitter taste 66a - Drosophila melanogaster (Fruit fly) - 7 TMS - Cell membrane / Multi-pass membrane protein

1.A.69.4.1  The pheromone receptor, Or-1 (Nakagawa et al., 2012)
  Example: Or-1 of Bombyx mori (Q5WA61) [Animals]
  Substrates: cation
  Protein: Or-1 (Q5WA61) - Olfactory receptor-1 -   - 7 TMS
  PMIDs: 15545611
  Pfam: PF02949

1.A.69.4.2  Sex pheromone receptor of 416 aas and 7 TMSs (Miura et al. 2010).
  Example: pheromone receptor of Ostrinia nubilalis (European corn borer) (Pyralis nubilalis) [Insects]
  Substrates: cation
  Protein: D2KWR3 - Odorant receptor - Ostrinia nubilalis (European corn borer) - 7 TMS

1.A.69.4.3  Odorant receptor 3, Or3 of 410 aas and 7 TMSs.
  Example: Or3 of Epiphyas postvittana (Light brown apple moth) [Insects]
  Substrates: cation
  Protein: C4MX29 - Odorant receptor 3 - Epiphyas postvittana (Light brown apple moth) - 7 TMS

1.A.69.4.4  Odorant (pheromone) receptor, OR-3, BmOR3, Or-3, PR-3, of 439 aas and 7 TMSs in a 2 + 1 + 2 + 2 TMS arrangement. The activation of PRs is coupled to the calcium permeability of their coreceptor (Orco (see TC# 1.A.69.1.1)) or putatively with G proteins (Lin et al. 2021). Using the PR BmOR3 from the silk moth B. mori and its coreceptor BmOrco as a template, Lin et al. 2021 showed that an agonist-induced conformational change of BmOR3 is transmitted to BmOrco through TMS7s of both receptors, resulting in the activation of BmOrco. Key interactions, including an ionic lock and a hydrophobic zipper, are essential for mediating the functional coupling between BmOR3 and BmOrco. BmOR3 also selectively coupled with Gi proteins, which is dispensable for BmOrco coupling. Moreover, trans-7TM BmOR3 recruited arrestin (see TC# 8.A.136) in an agonist-dependent manner, which indicated an important role for BmOR3-BmOrco complex formation in ionotropic functions. Thus, the coupling of G protein and arrestin to a prototype trans-7TMS PR, BmOR3, has been demonstrated (Lin et al. 2021).
  Example: OR3 of Bombyx mori (Silk moth)
  Substrates: ion
  Protein: Or-3 (Q5FBE0) - Odorant receptor - Bombyx mori (Silk moth) - 5 TMS - Cell membrane / Multi-pass membrane protein

1.A.69.5.1  Odorant receptor 85b (or85b) of 302 aas and 5 putative TMSs. Binds the odorant, heptanone, for activation; 2-nananone is a competitive antagonist. The second half of TMS3 is involved in odorant binding and activation (Nichols and Luetje 2010).
  Example: Or85b of Drosophila melanogaster [animals (Invertebrates; insects)]
  Substrates: cation
  Protein: D7F949 - Odorant receptor 85b - Drosophila melanogaster (Fruit fly) - 4 TMS - Cell membrane / Multi-pass membrane protein

1.A.69.5.2  Odorant Receptor 4, OR4 or GPROR4, of 406 aas and 7 or 8 TMSs; if 8, the C-terminal TMS may not be a TMS. This odorant receptor specifically recognizes the human odorant sulcatone (6-methylhept-5-en-2-onesul), a volatile odorant emitted at uniquely high levels in humans, thereby playing a key role in mosquito's preference in biting human compared to other animals (McBride et al. 2014). Aedes aegypti is a vector for viruses that spread diseases like dengue, Zika and Chikungunya. Tiwari and Sowdhamini 2023 have modeled the full-length structure of OR4 and the ORco of A. aegypti.
  Example: OR4 of Aedes aegypti (Yellowfever mosquito; Culex aegypti)
  Substrates: ion
  Protein: GPROR4 (Q16EI9) - Odorant receptor 4 - Aedes aegypti (Yellowfever mosquito) (Culex aegypti) - 8 TMS - Membrane / Multi-pass membrane protein

1.A.69.5.3  Odorant receptor 85b of 384 aas and 7 TMSs in a 2 + 2 + 2 + 1 TMS arrangement.
  Substrates: cation, inorganic ion
  Protein: XP_047534351.1 - odorant receptor 85b-like - Vanessa atalanta - 7 TMS

1.A.69.5.4  Uncharacterized protein of 399 aas and 7 TMSs in a 2 + 2 + 2 + 1 TMS arrangement.
  Protein: XP_058807207.1 - uncharacterized protein LOC131673321 - Phymastichus coffea - 6 TMS

1.A.69.5.5  Odorant receptor 13a-like isoform X1 of 412 aas and possibly 7 TMSs in a 2 + 2 + 2 + 1 TMS arrangement.
  Protein: XP_026674948.1 - odorant receptor 13a-like isoform X1 - Ceratina calcarata - 5 TMS

1.A.69.5.6  Odorant receptor 13a of 417 aas and 7 TMSs in a 2 + 2 + 2 + 1 TMS arrangement.
  Protein: B4QJD4 - Odorant receptor - Drosophila simulans (Fruit fly) - 8 TMS - Cell membrane / Multi-pass membrane protein

1.A.69.6.1  Odorant receptor 22 of 312 aas and 6 TMSs
  Example: Or22 of Bombyx mori [Insects]
  Substrates: cation
  Protein: A7E3G5 - Odorant receptor 22 - Bombyx mori (Silk moth) - 6 TMS

1.A.69.6.2  Odorant receptor 17 of 401 aas and 8 TMSs
  Example: Or17 of Bombyx mori (Silk moth) [Insects]
  Substrates: cation
  Protein: Or-19 (Q0EEG1) - Candidate olfactory receptor - Bombyx mori (Silk moth) - 8 TMS

1.A.69.7.1  Odorant recpetor 278 if 385 aas and 8 TMSs
  Example: Or278 of Tribolium castaneum (Red flour beetle) [Insects]
  Substrates: cation
  Protein: D2A344 - Odorant receptor 278 - Tribolium castaneum (Red flour beetle) - 8 TMS

1.A.69.7.2  Odorant receptor 205 of 406 aas and 9 putative TMSs.
  Example: Or205 of Tribolium castaneum (Red flour beetle) [Insects]
  Substrates: cation
  Protein: D6X3G3 - Odorant receptor 205 - Tribolium castaneum (Red flour beetle) - 9 TMS

1.A.69.8.1  DUF3537, MRB1, Bigger1, of 437 aas and 7 or 8 TMSs.
  Protein: MRB1 (Q94AL2) - Transmembrane protein, putative (DUF3537) - Arabidopsis thaliana (Mouse-ear cress) - 8 TMS

1.A.69.8.2  Uncharacterized protein of 446 aas and 7 TMSs in a 2 + 2 + 2 + 1 TMS arrangement.
  Protein: W1Q0S7 - Uncharacterized protein - Amborella trichopoda - 8 TMS

1.A.69.8.3  DUF3537 domain-containing protein of 691 aas and 7 TMSs/
  Protein: XKU16313.1 - DUF3537 domain-containing protein - Chloropicon roscoffensis - 7 TMS

1.A.69.9.1  Uncharacterized protein of 347 aas and 7 TMSs in a 2 + 2 + 2 + 1 TMS arrangement.
  Protein: M0LGF2 - Uncharacterized protein - Haloarcula japonica (strain ATCC 49778 / DSM 6131 / JCM 7785 / NBRC 101032 / NCIMB 13157 / TR-1) - 7 TMS

1.A.69.9.2  Uncharacterized protein of 390 aas and 7 TMSs in a 2 + 2 + 2 + 1 TMS arrangement.
  Protein: WP_256305521.1 - hypothetical protein - Halobellus litoreus - 7 TMS

1.A.69.9.3  Uncharacterized protein of 382 aas with 7 TMSs in a 2 + 2 + 2 + 1 TMS arragngement.
  Protein: WP_338903100.1 - MULTISPECIES: hypothetical protein - unclassified Salinibaculum - 7 TMS

1.A.69.9.4  Uncharacterized protein of 350 aas and 7 TMSs.
  Protein: WP_276234918.1 - hypothetical protein - Halosegnis marinus - 6 TMS

1.A.69.9.5  Uncharacterized protein of 3261 aas and 7 TMSs
  Protein: MFL5729504.1 - MAG: hypothetical protein ACJ75J_08460 - Cytophagaceae bacterium - 7 TMS

1.A.69.9.6  Uncharacterized protein of 380 aas and 7 TMSs in a 2 + 2 + 2 + 1 TMS arrangement.
  Protein: MCC5637581.1 - hypothetical protein LC593_17395 - Nostoc sp. CHAB 5844 - 7 TMS

1.A.69.9.7  Uncharacterized protein of 394 aas and 7 TMSs.
  Protein: WP_203915647.1 - hypothetical protein - Rugosimonospora africana - 6 TMS

1.A.69.9.8  Uncharacterized protein of 370 aas and 7 TMSs
  Protein: UCH87167.1 - MAG: hypothetical protein JSU97_01880 - Dehalococcoidia bacterium - 7 TMS

1.A.69.9.9  Uncharacterized protein of 356 aas and 7 TMSs.
  Protein: WP_124897053.1 - hypothetical protein - Haloplanus aerogenes - 7 TMS

1.A.69.9.10  Uncharacterized proteini of 369 aas and 7 TMSs.
  Protein: TLZ79652.1 - MAG: hypothetical protein E6K07_03320 - Methanobacteriota archaeon - 7 TMS

1.A.69.9.11  Uncharacterized protein of 357 aas and 7 TMSs
  Protein: MBM4409648.1 - MAG: hypothetical protein FJ038_13865 - Chloroflexota bacterium - 7 TMS

1.A.69.9.12  Uncharacterized protein iof 397 aas and 7 TMSs.
  Protein: MEJ2304140.1 - MAG: hypothetical protein P8Y14_21640 - Anaerolineales bacterium - 6 TMS

1.A.69.9.13  WD40 repeat domain-containing protein of 795 aas and 9 TMSs, one at the N-terminus, one at residue 360, and 7 TMSs within residues 420 - 795.
  Protein: MDP6156419.1 - MAG: WD40 repeat domain-containing protein - Thermoplasmatota archaeon - 8 TMS

1.A.69.9.14  Uncharacterized protein of 313 aas and 7 TMSs in a 2 + 2 + 2 + 1 TMS arrangement.
  Protein: HDY82074.1 - MAG TPA: hypothetical protein ENH48_03830 - Halieaceae bacterium - 7 TMS